Pathway figure: Connection between the one carbon cycle and the transsulfuration pathway (GSH synthesis)
Paper: Improvement of gamete quality by stimulating and feeding the endogenous antioxidant system: mechanisms, clinical results, insights on gene-environment interactions and the role of diet. Maurizio Dattilo, et al. J Assist Reprod Genet. 2016 Dec;33(12):1633-1648. PMC5171888, F2

Caption: Connection between the one carbon cycle and the transsulfuration pathway (GSH synthesis). Upper panel The methyl group of methionine is activated by adenylation to form S-Adenosyl-Methionine (SAMe) that acts as the universal methyl donor for any acceptor including DNA: a molecule of homocysteine is formed. Homocysteine can be either re-methylated from folates or betaine or enter the transsulfuration pathway for the synthesis of glutathione (GSH). Lower panel Homocysteine is complexed with serine to form cystathionine and to feed the de-novo synthesis of GSH
